A compound

[Properties]
Formula: C33H34N4O7
Exact mass: 598.2427
Mol weight: 598.64

[Reactions]
Heme + 5 Reduced acceptor + 4 Oxygen <=> this compound + Fe2+ + Formaldehyde + 5 Acceptor + 4 H2O (R10468, EC 1.14.99.48)

[Pathways]
Porphyrin metabolism (map00860)
Biosynthesis of secondary metabolites (map01110)

Name of this compound: 5-Oxo-delta-bilirubin
KEGG compound C20666
Also called: delta-Staphylobilin

[Cross-references]
PubChem: 172232387
